Transport, extracellular in Homo sapiens (part 2 of 15)
Subsystem of Recon3D, a genome-scale metabolic model of Homo sapiens. It holds 2651 reactions and 291 genes.

172. HMR 0016
   0.0046 11-cis-eicosenoate + 0.0001 10Z-Heptadecenoic Acid + 0.0023 11Z,14Z-Eicosadienoic Acid + 0.0003 11Z,14Z,17Z-Eicosatrienoic Acid + 0.0002 13Z-Eicosenoic Acid + 0.003 13Z-Octadecenoic Acid + 0.0001 13Z,16Z-Docosadienoic Acid + 0.0001 7Z-Octadecenoic Acid + 0.0004 7Z-Tetradecenoic Acid + 0.0001 10Z,13Z,16Z,19Z-Docosatetraenoic Acid + 0.0001 10Z,13Z,16Z-Docosatriynoic Acid + 0.0001 12Z,15Z,18Z,21Z-Tetracosatetraenoic Acid + 0.0001 13Z,16Z,19Z-Docosatrienoic Acid + 0.0045 7Z-Hexadecenoic Acid + 0.0002 8Z,11Z-Eicosadienoic Acid + 0.001 9Z-Eicosenoic Acid + 0.0037 9Z-Heptadecenoic Acid + 0.0001 11Z-Docosenoic Acid + 0.0001 Heneicosanoic Acid + 0.0001 5Z,8Z,11Z-Eicosatrienoic Acid + 0.0001 Nonadecanoic Acid + 0.0001 5Z-Tetradecenoic Acid + 0.0001 Tricosanoic Acid + 0.0001 Tridecanoic Acid + 0.0001 17Z-Hexacosenoic Acid + 0.0008 Adrenic acid + 0.0009 Arachidic acid + 0.0051 Arachidonic acid + 0.0009 Clupanodonic acid + 0.0012 Cervonic acid, C22:6 n-3 + 0.0001 Docosa-4,7,10,13,16-pentaenoic acid (n-6) + 0.0061 Dodecanoate (n-C12:0) + 0.0021 Dihomo-gamma-linolenic acid (n-6) + 0.0002 13Z)-13-docosenoic acid + 0.0002 Behenate, Docosanoate + 0.0004 Eicosatetranoic acid + 0.0001 Elaidic acid + 0.2478 Hexadecanoate (n-C16:0) + 0.0395 Hexadecenoate (n-C16:1) + 0.0001 Hexacosanoate n C260 + 0.0001 Heptadecanoate C170 + 0.0001 Lignoceric acid + 0.0001 Linoelaidic acid (all trans C18:2) + 0.1573 Linoleic acid (all cis C18:2) n-6 + 0.0073 Alpha-Linolenic acid, C18:3, n-3 + 0.0005 Gamma-linolenic acid + 0.0001 Nervonic acid + 0.0613 Octadecanoate (n-C18:0) + 0.383 Octadecenoate (n-C18:1) + 0.0039 Pentadecanoate C150 + 0.0001 Stearidonic acid C18:4, n-3 + 0.0001 Tetracosahexaenoic acid, n-3 + 0.0001 Tetracosapentaenoic acid, n-3 + 0.0001 Tetracosapentaenoic acid, n-6 + 0.0001 Tetracosatetraenoic acid n-6 + 0.0009 Timnodonic acid C20:5, n-3 + 0.035 Tetradecanoate (n-C14:0) + 0.0023 Tetradecenoate (n-C14:1) + 0.0204 Vaccenic acid -> Nefa-Blood-Pool-Out  (extracellular space)

173. Resistance-Nodulation-Cell Division (RND) TCDB:2.A.60.1.5
   Glutathionyl-leuc4 [cytosol] + Arachidonic acid [extracellular space] + Bicarbonate [cytosol] -> Glutathionyl-leuc4 [extracellular space] + Arachidonic acid [cytosol] + Bicarbonate [extracellular space]
   Genes: SLCO1B1

174. Resistance-Nodulation-Cell Division (RND) TCDB:2.A.60.1.14
   Glutathionyl-leuc4 [extracellular space] + Dopamine [cytosol] + Bicarbonate [extracellular space] -> Glutathionyl-leuc4 [cytosol] + Dopamine [extracellular space] + Bicarbonate [cytosol]
   Genes: SLCO1A2

175. Resistance-Nodulation-Cell Division (RND) TCDB:2.A.60.1.14
   Ursodeoxycholate [extracellular space] + Glutathionyl-leuc4 [cytosol] + Bicarbonate [cytosol] -> Ursodeoxycholate [cytosol] + Glutathionyl-leuc4 [extracellular space] + Bicarbonate [extracellular space]
   Genes: SLCO1A2

176. Resistance-Nodulation-Cell Division (RND) TCDB:2.A.60.1.2
   Reduced glutathione [cytosol] + Bicarbonate [cytosol] + W-hydroxyl arachidonic acid [extracellular space] <-> Reduced glutathione [extracellular space] + Bicarbonate [extracellular space] + W-hydroxyl arachidonic acid [cytosol]
   Genes: SLCO2A1

177. Resistance-Nodulation-Cell Division (RND) TCDB:2.A.60.1.2
   Reduced glutathione [cytosol] + Bicarbonate [cytosol] + Leukotriene B4(1-) [extracellular space] <-> Reduced glutathione [extracellular space] + Bicarbonate [extracellular space] + Leukotriene B4(1-) [cytosol]
   Genes: SLCO2A1

178. Resistance-Nodulation-Cell Division (RND) TCDB:2.A.60.1.2
   Prostaglandin-b1 [extracellular space] + Reduced glutathione [cytosol] + Bicarbonate [cytosol] <-> Prostaglandin-b1 [cytosol] + Reduced glutathione [extracellular space] + Bicarbonate [extracellular space]
   Genes: SLCO2A1

179. Organic anion transporter 5 Utilized transport
   Prostaglandin-b1 [extracellular space] <-> Prostaglandin-b1 [cytosol]
   Genes: SLC22A10

180. Resistance-Nodulation-Cell Division (RND) TCDB:2.A.60.1.2
   Prostaglandin-c2 [extracellular space] + Reduced glutathione [cytosol] + Bicarbonate [cytosol] <-> Prostaglandin-c2 [cytosol] + Reduced glutathione [extracellular space] + Bicarbonate [extracellular space]
   Genes: SLCO2A1

181. Organic anion transporter 5 Utilized transport
   Prostaglandin-c2 [extracellular space] <-> Prostaglandin-c2 [cytosol]
   Genes: SLC22A10

182. Resistance-Nodulation-Cell Division (RND) TCDB:2.A.60.1.2
   Prostaglandin-d1 [extracellular space] + Reduced glutathione [cytosol] + Bicarbonate [cytosol] <-> Prostaglandin-d1 [cytosol] + Reduced glutathione [extracellular space] + Bicarbonate [extracellular space]
   Genes: SLCO2A1

183. Organic anion transporter 5 Utilized transport
   Prostaglandin-d1 [extracellular space] <-> Prostaglandin-d1 [cytosol]
   Genes: SLC22A10

184. Resistance-Nodulation-Cell Division (RND) TCDB:2.A.60.1.2
   Reduced glutathione [cytosol] + Bicarbonate [cytosol] + Prostaglandin F2alpha [extracellular space] <-> Reduced glutathione [extracellular space] + Bicarbonate [extracellular space] + Prostaglandin F2alpha [cytosol]
   Genes: SLCO2A1

185. Resistance-Nodulation-Cell Division (RND) TCDB:2.A.60.1.2
   Prostaglandin-f2beta [extracellular space] + Reduced glutathione [cytosol] + Bicarbonate [cytosol] <-> Prostaglandin-f2beta [cytosol] + Reduced glutathione [extracellular space] + Bicarbonate [extracellular space]
   Genes: SLCO2A1

186. Organic anion transporter 5 Utilized transport
   Prostaglandin-f2beta [extracellular space] <-> Prostaglandin-f2beta [cytosol]
   Genes: SLC22A10

187. Resistance-Nodulation-Cell Division (RND) TCDB:2.A.60.1.2
   Prostaglandin-g2 [extracellular space] + Reduced glutathione [cytosol] + Bicarbonate [cytosol] <-> Prostaglandin-g2 [cytosol] + Reduced glutathione [extracellular space] + Bicarbonate [extracellular space]
   Genes: SLCO2A1

188. Organic anion transporter 5 Utilized transport
   Prostaglandin-g2 [extracellular space] <-> Prostaglandin-g2 [cytosol]
   Genes: SLC22A10

189. Resistance-Nodulation-Cell Division (RND) TCDB:2.A.60.1.2
   Reduced glutathione [cytosol] + Bicarbonate [cytosol] + Prostaglandin H2 [extracellular space] <-> Reduced glutathione [extracellular space] + Bicarbonate [extracellular space] + Prostaglandin H2 [cytosol]
   Genes: SLCO2A1

190. Resistance-Nodulation-Cell Division (RND) TCDB:2.A.60.1.2
   Reduced glutathione [cytosol] + Bicarbonate [cytosol] + Prostaglandin I2 [extracellular space] <-> Reduced glutathione [extracellular space] + Bicarbonate [extracellular space] + Prostaglandin I2 [cytosol]
   Genes: SLCO2A1

191. Resistance-Nodulation-Cell Division (RND) TCDB:2.A.60.1.14
   Glycocholate [extracellular space] + Reduced glutathione [cytosol] + Bicarbonate [cytosol] <-> Glycocholate [cytosol] + Reduced glutathione [extracellular space] + Bicarbonate [extracellular space]
   Genes: SLCO1A2

192. Bile acid intracellular transport
   Glycocholate [extracellular space] <-> Glycocholate [cytosol]

193. ABC bile acid transporter
   ATP [cytosol] + Glycocholate [cytosol] + H2O [cytosol] -> ADP [cytosol] + Glycocholate [extracellular space] + H+ [cytosol] + Phosphate [cytosol]
   Genes: ABCC3 or ABCB11 or ABCC3 or ABCC3 or ABCC11

194. Glycocholate transport via sodium cotransport
   Glycocholate [extracellular space] + 2 Sodium [extracellular space] -> Glycocholate [cytosol] + 2 Sodium [cytosol]
   Genes: SLC10A1 or SLC10A2

195. Glycocholate transport via bicarbonate countertransport
   Glycocholate [extracellular space] + Bicarbonate [cytosol] <-> Glycocholate [cytosol] + Bicarbonate [extracellular space]
   Genes: SLCO1A2 or SLCO1B3 or SLCO1B1

196. Bicarbonate transport (Na/HCO3 cotransport)
   Bicarbonate [extracellular space] + Sodium [extracellular space] <-> Bicarbonate [cytosol] + Sodium [cytosol]
   Genes: SLC4A7

197. Resistance-Nodulation-Cell Division (RND) TCDB:2.A.60.1.14
   Tauroursodeoxycholate [extracellular space] + Glutathionyl-leuc4 [cytosol] + Bicarbonate [cytosol] -> Tauroursodeoxycholate [cytosol] + Glutathionyl-leuc4 [extracellular space] + Bicarbonate [extracellular space]
   Genes: SLCO1A2

198. Bicarbonate transport (Na/HCO3 1:3 cotransport)
   3 Bicarbonate [extracellular space] + Sodium [extracellular space] <-> 3 Bicarbonate [cytosol] + Sodium [cytosol]
   Genes: SLC4A5 or SLC4A4 or SLC4A5 or SLC4A5 or SLC4A5

199. Resistance-Nodulation-Cell Division (RND) TCDB:2.A.60.1.14
   2-[(4R)-4-[(1S,2S,5R,7R,10R,11S,14R,15R)-2,15-dimethyl-5-(sulfonatooxy)tetracyclo[8.7.0.0^{2,7}.0^{11,15}]heptadecan-14-yl]pentanamido]ethane-1-sulfonate [extracellular space] + S-glutathionyl-ethacrynic-acid [cytosol] + Bicarbonate [cytosol] -> 2-[(4R)-4-[(1S,2S,5R,7R,10R,11S,14R,15R)-2,15-dimethyl-5-(sulfonatooxy)tetracyclo[8.7.0.0^{2,7}.0^{11,15}]heptadecan-14-yl]pentanamido]ethane-1-sulfonate [cytosol] + S-glutathionyl-ethacrynic-acid [extracellular space] + Bicarbonate [extracellular space]
   Genes: SLCO1A2

200. Resistance-Nodulation-Cell Division (RND) TCDB:2.A.60.1.14
   S-glutathionyl-ethacrynic-acid [extracellular space] + Bicarbonate [extracellular space] + Serotonin [cytosol] -> S-glutathionyl-ethacrynic-acid [cytosol] + Bicarbonate [cytosol] + Serotonin [extracellular space]
   Genes: SLCO1A2

201. Resistance-Nodulation-Cell Division (RND) TCDB:2.A.60.1.14
   S-glutathionyl-ethacrynic-acid [cytosol] + Sulfochenodeoxycholate [extracellular space] + Bicarbonate [cytosol] -> S-glutathionyl-ethacrynic-acid [extracellular space] + Sulfochenodeoxycholate [cytosol] + Bicarbonate [extracellular space]
   Genes: SLCO1A2

202. Transport of Phosphoenolpyruvate
   Bicarbonate [extracellular space] + Phosphoenolpyruvate [cytosol] <-> Bicarbonate [cytosol] + Phosphoenolpyruvate [extracellular space]

203. Resistance-Nodulation-Cell Division (RND) TCDB:2.A.60.1.14
   S-glutathionyl-2-4-dinitrobenzene [cytosol] + Bilirubin cytosol [extracellular space] + Bicarbonate [cytosol] -> S-glutathionyl-2-4-dinitrobenzene [extracellular space] + Bilirubin cytosol [cytosol] + Bicarbonate [extracellular space]
   Genes: SLCO1A2

204. Transport of Deoxycholate, Antiport with Bicarbonate
   Deoxycholate [cytosol] + Bicarbonate [extracellular space] <-> Deoxycholate [extracellular space] + Bicarbonate [cytosol]

205. Resistance-Nodulation-Cell Division (RND) TCDB:2.A.60.1.14
   S-glutathionyl-ethacrynic-acid [cytosol] + Bilirubin cytosol [extracellular space] + Bicarbonate [cytosol] -> S-glutathionyl-ethacrynic-acid [extracellular space] + Bilirubin cytosol [cytosol] + Bicarbonate [extracellular space]
   Genes: SLCO1A2

206. Transport of Taurodeoxycholate, Antiport with Bicarbonate
   Bicarbonate [extracellular space] + Taurodeoxycholate [cytosol] <-> Bicarbonate [cytosol] + Taurodeoxycholate [extracellular space]

207. Resistance-Nodulation-Cell Division (RND) TCDB:2.A.60.1.14
   Glutathionyl-leuc4 [cytosol] + Bicarbonate [cytosol] + L-Thyroxine [extracellular space] -> Glutathionyl-leuc4 [extracellular space] + Bicarbonate [extracellular space] + L-Thyroxine [cytosol]
   Genes: SLCO1A2

208. 7-Dehydrochenodeoxycholic acid transport via bicarbonate countertransport
   7-Dehydrochenodeoxycholic acid; 7oxo-3alpha-hydroxy-5beta-cholan-24-oic acid [extracellular space] + Bicarbonate [cytosol] <-> 7-Dehydrochenodeoxycholic acid; 7oxo-3alpha-hydroxy-5beta-cholan-24-oic acid [cytosol] + Bicarbonate [extracellular space]
   Genes: SLCO1B3 or SLCO1B1 or SLC51B or SLC51A

209. 7-Dehydrochenodeoxycholic acid ABC bile acid transporter
   7-Dehydrochenodeoxycholic acid; 7oxo-3alpha-hydroxy-5beta-cholan-24-oic acid [cytosol] + ATP [cytosol] + H2O [cytosol] -> 7-Dehydrochenodeoxycholic acid; 7oxo-3alpha-hydroxy-5beta-cholan-24-oic acid [extracellular space] + ADP [cytosol] + H+ [cytosol] + Phosphate [cytosol]
   Genes: ABCC3 or ABCB11 or ABCC3 or ABCC3 or ABCC2 or ABCC4

210. 7-Dehydrochenodeoxycholic acid transport via sodium cotransport
   7-Dehydrochenodeoxycholic acid; 7oxo-3alpha-hydroxy-5beta-cholan-24-oic acid [extracellular space] + 2 Sodium [extracellular space] -> 7-Dehydrochenodeoxycholic acid; 7oxo-3alpha-hydroxy-5beta-cholan-24-oic acid [cytosol] + 2 Sodium [cytosol]
   Genes: SLC10A1 or SLC10A2

211. 7-Dehydrocholic acid transport via bicarbonate countertransport
   7-Dehydrocholic acid; 7-Oxodeoxycholic acid; 7oxo-3alpha,12alpha-Dihydroxy-5beta-cholan-24-oic acid [extracellular space] + Bicarbonate [cytosol] <-> 7-Dehydrocholic acid; 7-Oxodeoxycholic acid; 7oxo-3alpha,12alpha-Dihydroxy-5beta-cholan-24-oic acid [cytosol] + Bicarbonate [extracellular space]
   Genes: SLCO1B3 or SLCO1B1 or SLC51B or SLC51A

212. 7-Dehydrocholic acid ABC bile acid transporter
   7-Dehydrocholic acid; 7-Oxodeoxycholic acid; 7oxo-3alpha,12alpha-Dihydroxy-5beta-cholan-24-oic acid [cytosol] + ATP [cytosol] + H2O [cytosol] -> 7-Dehydrocholic acid; 7-Oxodeoxycholic acid; 7oxo-3alpha,12alpha-Dihydroxy-5beta-cholan-24-oic acid [extracellular space] + ADP [cytosol] + H+ [cytosol] + Phosphate [cytosol]
   Genes: ABCC3 or ABCB11 or ABCC3 or ABCC3 or ABCC2 or ABCC4

213. 7-Dehydrocholic acid transport via sodium cotransport
   7-Dehydrocholic acid; 7-Oxodeoxycholic acid; 7oxo-3alpha,12alpha-Dihydroxy-5beta-cholan-24-oic acid [extracellular space] + 2 Sodium [extracellular space] -> 7-Dehydrocholic acid; 7-Oxodeoxycholic acid; 7oxo-3alpha,12alpha-Dihydroxy-5beta-cholan-24-oic acid [cytosol] + 2 Sodium [cytosol]
   Genes: SLC10A1 or SLC10A2

214. Coprostanol transport via bicarbonate countertransport
   Coprostanol [extracellular space] + Bicarbonate [cytosol] <-> Coprostanol [cytosol] + Bicarbonate [extracellular space]
   Genes: SLCO1B3 or SLCO1B1 or SLC51B or SLC51A

215. Coprostanol ABC bile acid transporter
   ATP [cytosol] + Coprostanol [cytosol] + H2O [cytosol] -> ADP [cytosol] + Coprostanol [extracellular space] + H+ [cytosol] + Phosphate [cytosol]
   Genes: ABCC3 or ABCB11 or ABCC3 or ABCC3 or ABCC2 or ABCC4

216. Coprostanol transport via sodium cotransport
   Coprostanol [extracellular space] + 2 Sodium [extracellular space] -> Coprostanol [cytosol] + 2 Sodium [cytosol]
   Genes: SLC10A1 or SLC10A2

217. Deoxycholic acid 3-sulfate transport via bicarbonate countertransport
   Deoxycholic acid 3-sulfate [extracellular space] + Bicarbonate [cytosol] <-> Deoxycholic acid 3-sulfate [cytosol] + Bicarbonate [extracellular space]
   Genes: SLCO1B3 or SLCO1B1

218. Deoxycholic acid 3-sulfate ABC bile acid transporter
   ATP [cytosol] + Deoxycholic acid 3-sulfate [cytosol] + H2O [cytosol] -> ADP [cytosol] + Deoxycholic acid 3-sulfate [extracellular space] + H+ [cytosol] + Phosphate [cytosol]
   Genes: ABCC3 or ABCC3 or ABCC3 or ABCC4 or ABCC2 or ABCG2

219. Hyocholic acid transport via bicarbonate countertransport
   Bicarbonate [cytosol] + Hyocholic acid; gamma-Muricholate [extracellular space] <-> Bicarbonate [extracellular space] + Hyocholic acid; gamma-Muricholate [cytosol]
   Genes: SLCO1B3 or SLCO1B1 or SLC51B or SLC51A

220. Isocholic acid transport via bicarbonate countertransport
   Bicarbonate [cytosol] + Isochenodeoxycholic acid; 3beta,7alpha,12alpha-Trihydroxy-5beta-cholanic acid [extracellular space] <-> Bicarbonate [extracellular space] + Isochenodeoxycholic acid; 3beta,7alpha,12alpha-Trihydroxy-5beta-cholanic acid [cytosol]
   Genes: SLCO1B3 or SLCO1B1 or SLC51B or SLC51A

221. Glycocholic acid 3-sulfate transport via bicarbonate countertransport
   Glycocholic acid 3-sulfate [extracellular space] + Bicarbonate [cytosol] <-> Glycocholic acid 3-sulfate [cytosol] + Bicarbonate [extracellular space]
   Genes: SLCO1B3 or SLCO1B1

222. Glycocholic acid 3-sulfate ABC bile acid transporter
   ATP [cytosol] + Glycocholic acid 3-sulfate [cytosol] + H2O [cytosol] -> ADP [cytosol] + Glycocholic acid 3-sulfate [extracellular space] + H+ [cytosol] + Phosphate [cytosol]
   Genes: ABCC3 or ABCC3 or ABCC3 or ABCC4 or ABCC2 or ABCG2

223. Glycodeoxycholic acid 3-sulfate via bicarbonate countertransport
   Glycodeoxycholic acid 3-sulfate [extracellular space] + Bicarbonate [cytosol] <-> Glycodeoxycholic acid 3-sulfate [cytosol] + Bicarbonate [extracellular space]
   Genes: SLCO1B3 or SLCO1B1

224. Glycodeoxycholic acid 3-sulfate ABC bile acid transporter
   ATP [cytosol] + Glycodeoxycholic acid 3-sulfate [cytosol] + H2O [cytosol] -> ADP [cytosol] + Glycodeoxycholic acid 3-sulfate [extracellular space] + H+ [cytosol] + Phosphate [cytosol]
   Genes: ABCC3 or ABCC3 or ABCC3 or ABCC4 or ABCC2 or ABCG2

225. Taurochenodeoxycholic acid 3-sulfate transport via bicarbonate countertransport
   Bicarbonate [cytosol] + Taurochenodeoxycholic acid 3-sulfate [extracellular space] <-> Bicarbonate [extracellular space] + Taurochenodeoxycholic acid 3-sulfate [cytosol]
   Genes: SLCO1B3 or SLCO1B1

226. Ursodeoxycholic acid 3-sulfate transport via bicarbonate countertransport
   Bicarbonate [cytosol] + Ursodeoxycholic acid 3-sulfate [extracellular space] <-> Bicarbonate [extracellular space] + Ursodeoxycholic acid 3-sulfate [cytosol]
   Genes: SLCO1B3 or SLCO1B1

227. Taurodeoxycholic acid 3-sulfate transport via bicarbonate countertransport
   Bicarbonate [cytosol] + Taurodeoxycholic acid 3-sulfate [extracellular space] <-> Bicarbonate [extracellular space] + Taurodeoxycholic acid 3-sulfate [cytosol]
   Genes: SLCO1B3 or SLCO1B1

228. Taurohyocholic acid transport via bicarbonate countertransport
   Bicarbonate [cytosol] + Taurohyocholic acid; N-(3alpha,6alpha,7alpha-Trihydroxy-5beta-cholan-24-oyl)taurine [extracellular space] <-> Bicarbonate [extracellular space] + Taurohyocholic acid; N-(3alpha,6alpha,7alpha-Trihydroxy-5beta-cholan-24-oyl)taurine [cytosol]
   Genes: SLCO1B3 or SLCO1B1 or SLC51B or SLC51A

229. Tauroursodeoxycholic acid 3-sulfate transport via bicarbonate countertransport
   Bicarbonate [cytosol] + Tauroursodeoxycholic acid 3-sulfate [extracellular space] <-> Bicarbonate [extracellular space] + Tauroursodeoxycholic acid 3-sulfate [cytosol]
   Genes: SLCO1B3 or SLCO1B1

230. Ursocholic acid transport via bicarbonate countertransport
   Bicarbonate [cytosol] + Ursocholic acid; 3alpha,7beta,12alpha-Trihydroxy-5beta-cholan-24-oic acid; 3alpha,7beta,12alpha-Trihydroxy-5beta-cholanic acid; 7beta-Hydroxyisocholic acid; 7-Epicholic acid [extracellular space] <-> Bicarbonate [extracellular space] + Ursocholic acid; 3alpha,7beta,12alpha-Trihydroxy-5beta-cholan-24-oic acid; 3alpha,7beta,12alpha-Trihydroxy-5beta-cholanic acid; 7beta-Hydroxyisocholic acid; 7-Epicholic acid [cytosol]
   Genes: SLCO1B3 or SLCO1B1 or SLC51B or SLC51A

231. 3-Dehydrocholic acid  transport via bicarbonate countertransport
   3-Dehydrocholic acid; 3oxo-7alpha,12alpha-Dihydroxy-5beta-cholan-24-oic acid [extracellular space] + Bicarbonate [cytosol] <-> 3-Dehydrocholic acid; 3oxo-7alpha,12alpha-Dihydroxy-5beta-cholan-24-oic acid [cytosol] + Bicarbonate [extracellular space]
   Genes: SLCO1B3 or SLCO1B1 or SLC51B or SLC51A

232. 3-Dehydrocholic acid  ABC bile acid transporter
   3-Dehydrocholic acid; 3oxo-7alpha,12alpha-Dihydroxy-5beta-cholan-24-oic acid [cytosol] + ATP [cytosol] + H2O [cytosol] -> 3-Dehydrocholic acid; 3oxo-7alpha,12alpha-Dihydroxy-5beta-cholan-24-oic acid [extracellular space] + ADP [cytosol] + H+ [cytosol] + Phosphate [cytosol]
   Genes: ABCC3 or ABCB11 or ABCC3 or ABCC3 or ABCC2 or ABCC4

233. 3-Dehydrocholic acid  transport via sodium cotransport
   3-Dehydrocholic acid; 3oxo-7alpha,12alpha-Dihydroxy-5beta-cholan-24-oic acid [extracellular space] + 2 Sodium [extracellular space] -> 3-Dehydrocholic acid; 3oxo-7alpha,12alpha-Dihydroxy-5beta-cholan-24-oic acid [cytosol] + 2 Sodium [cytosol]
   Genes: SLC10A1 or SLC10A2

234. Bicarbonate transport (Na/HCO3 1:2 cotransport)
   2 Bicarbonate [extracellular space] + Sodium [extracellular space] <-> 2 Bicarbonate [cytosol] + Sodium [cytosol]
   Genes: SLC4A5 or SLC4A4 or SLC4A5 or SLC4A5 or SLC4A5

235. Resistance-Nodulation-Cell Division (RND) TCDB:2.A.60.1.14
   S-glutathionyl-2-4-dinitrobenzene [cytosol] + Bicarbonate [cytosol] + Triiodothyronine [extracellular space] -> S-glutathionyl-2-4-dinitrobenzene [extracellular space] + Bicarbonate [extracellular space] + Triiodothyronine [cytosol]
   Genes: SLCO1A2

236. Bilirubin monoglucuronide transport via bicarbonate countertransport
   Bilirubin monoglucuronide [extracellular space] + Bicarbonate [cytosol] <-> Bilirubin monoglucuronide [cytosol] + Bicarbonate [extracellular space]
   Genes: SLCO1B1 or SLCO1B3

237. Organic anion transporter 5 Utilized transport
   Bilirubin monoglucuronide [extracellular space] <-> Bilirubin monoglucuronide [cytosol]
   Genes: SLC22A10

238. Estradiol glucuronide transport via bicarbonate countertransport
   17beta-estradiol 3-glucosiduronic acid [extracellular space] + Bicarbonate [cytosol] <-> 17beta-estradiol 3-glucosiduronic acid [cytosol] + Bicarbonate [extracellular space]
   Genes: SLCO1B3 or SLCO4A1 or SLCO1B1 or SLCO1A2 or SLCO1C1

239. 17-beta-D-glucuronide transport (ATP-dependent)
   ATP [cytosol] + 17beta-estradiol 3-glucosiduronic acid [cytosol] + H2O [cytosol] -> ADP [cytosol] + 17beta-estradiol 3-glucosiduronic acid [extracellular space] + H+ [cytosol] + Phosphate [cytosol]
   Genes: ABCC4

240. 17Beta-Estradiol 3-Glucosiduronic Acid Transport by ABCa8
   ATP [cytosol] + 17beta-estradiol 3-glucosiduronic acid [extracellular space] + H2O [cytosol] -> ADP [cytosol] + 17beta-estradiol 3-glucosiduronic acid [cytosol] + H+ [cytosol] + Phosphate [cytosol]
   Genes: ABCA8

241. Transport of 5Beta-Cholestane-3Alpha, 7Alpha, 12Alpha, 24S, 25-Pentol, Atiport with Bicarbonate
   5beta-cholestane-3alpha,7alpha,12alpha,24S,25-pentol [cytosol] + Bicarbonate [extracellular space] <-> 5beta-cholestane-3alpha,7alpha,12alpha,24S,25-pentol [extracellular space] + Bicarbonate [cytosol]

242. Resistance-Nodulation-Cell Division (RND) TCDB:2.A.60.1.14
   S-glutathionyl-ethacrynic-acid [cytosol] + Bicarbonate [cytosol] + Triiodothyronine [extracellular space] -> S-glutathionyl-ethacrynic-acid [extracellular space] + Bicarbonate [extracellular space] + Triiodothyronine [cytosol]
   Genes: SLCO1A2

243. Cholic acid 3-sulfate transport via bicarbonate countertransport
   Cholic acid 3-sulfate [extracellular space] + Bicarbonate [cytosol] <-> Cholic acid 3-sulfate [cytosol] + Bicarbonate [extracellular space]
   Genes: SLCO1B3 or SLCO1B1

244. Cholic acid 3-sulfate ABC bile acid transporter
   ATP [cytosol] + Cholic acid 3-sulfate [cytosol] + H2O [cytosol] -> ADP [cytosol] + Cholic acid 3-sulfate [extracellular space] + H+ [cytosol] + Phosphate [cytosol]
   Genes: ABCC3 or ABCC3 or ABCC3 or ABCC4 or ABCC2 or ABCG2

245. Isochenodeoxycholic acid transport via bicarbonate countertransport
   Bicarbonate [cytosol] + Isochenodeoxycholic acid; 3beta,7alpha-Dihydroxy-5beta-cholanic acid [extracellular space] <-> Bicarbonate [extracellular space] + Isochenodeoxycholic acid; 3beta,7alpha-Dihydroxy-5beta-cholanic acid [cytosol]
   Genes: SLCO1B3 or SLCO1B1 or SLC51B or SLC51A

246. Lithocholic acid 3-sulfate transport via bicarbonate countertransport
   Bicarbonate [cytosol] + Lithocholic acid 3-sulfate [extracellular space] <-> Bicarbonate [extracellular space] + Lithocholic acid 3-sulfate [cytosol]
   Genes: SLCO1B3 or SLCO1B1

247. Taurocholic acid 3-sulfate transport via bicarbonate countertransport
   Bicarbonate [cytosol] + Taurocholic acid 3-sulfate [extracellular space] <-> Bicarbonate [extracellular space] + Taurocholic acid 3-sulfate [cytosol]
   Genes: SLCO1B3 or SLCO1B1

248. Glycochenodeoxycholic acid 3-sulfate via bicarbonate countertransport
   Glycochenodeoxycholic acid 3-sulfate [extracellular space] + Bicarbonate [cytosol] <-> Glycochenodeoxycholic acid 3-sulfate [cytosol] + Bicarbonate [extracellular space]
   Genes: SLCO1B3 or SLCO1B1

249. Glycochenodeoxycholic acid 3-sulfate ABC bile acid transporter
   ATP [cytosol] + Glycochenodeoxycholic acid 3-sulfate [cytosol] + H2O [cytosol] -> ADP [cytosol] + Glycochenodeoxycholic acid 3-sulfate [extracellular space] + H+ [cytosol] + Phosphate [cytosol]
   Genes: ABCC3 or ABCC3 or ABCC3 or ABCC4 or ABCC2 or ABCG2

250. Glycoursodeoxycholic acid 3-sulfate via bicarbonate countertransport
   Glycoursodeoxycholic acid 3-sulfate [extracellular space] + Bicarbonate [cytosol] <-> Glycoursodeoxycholic acid 3-sulfate [cytosol] + Bicarbonate [extracellular space]
   Genes: SLCO1B3 or SLCO1B1

251. Glycoursodeoxycholic acid 3-sulfate ABC bile acid transporter
   ATP [cytosol] + Glycoursodeoxycholic acid 3-sulfate [cytosol] + H2O [cytosol] -> ADP [cytosol] + Glycoursodeoxycholic acid 3-sulfate [extracellular space] + H+ [cytosol] + Phosphate [cytosol]
   Genes: ABCC3 or ABCC3 or ABCC3 or ABCC4 or ABCC2 or ABCG2

252. Bicarbonate transport (HCl/NaHCO3 exchange)
   Chloride [cytosol] + H+ [cytosol] + Bicarbonate [extracellular space] + Sodium [extracellular space] <-> Chloride [extracellular space] + H+ [extracellular space] + Bicarbonate [cytosol] + Sodium [cytosol]
   Genes: SLC4A8 or SLC4A10

253. Na+-Cl- cotransport
   Chloride [extracellular space] + Sodium [extracellular space] -> Chloride [cytosol] + Sodium [cytosol]
   Genes: SLC12A3

254. Na+-K+-Cl- cotransport
   2 Chloride [extracellular space] + Potassium [extracellular space] + Sodium [extracellular space] <-> 2 Chloride [cytosol] + Potassium [cytosol] + Sodium [cytosol]
   Genes: SLC12A1 or SLC12A2

255. Sulfate transport via chloride countertransport (2:1)
   Chloride [cytosol] + 2 Sulfate [extracellular space] -> Chloride [extracellular space] + 2 Sulfate [cytosol]
   Genes: SLC26A6 or SLC26A6 or SLC26A6

256. Neurotransmitter:Sodium Symporter (Nss) Tcdb:2.A.22.3.3
   Chloride [extracellular space] + Sodium [extracellular space] + Taurine [extracellular space] -> Chloride [cytosol] + Sodium [cytosol] + Taurine [cytosol]
   Genes: SLC6A6

257. 2-Methylbutyrylglycine Transport, Extracellular
   2-methylbutyrylglycine [cytosol] + Chloride [cytosol] + 3 Sodium [cytosol] <-> 2-methylbutyrylglycine [extracellular space] + Chloride [extracellular space] + 3 Sodium [extracellular space]
   Genes: SLC6A5

258. Transport of L-OH-Proline by the apical IMINO amino acid transporters in kidney and intestine
   Trans 4 Hydroxy L proline [extracellular space] + Chloride [extracellular space] + 2 Sodium [extracellular space] -> Trans 4 Hydroxy L proline [cytosol] + Chloride [cytosol] + 2 Sodium [cytosol]
   Genes: SLC6A20 and CLTRN

259. Exit of hydroxy-proline across the basolateral surface of enterocytes
   Trans 4 Hydroxy L proline [cytosol] + L-Alanine [extracellular space] + Sodium [extracellular space] -> Trans 4 Hydroxy L proline [extracellular space] + L-Alanine [cytosol] + Sodium [cytosol]
   Genes: SLC1A4

260. Transport of trans-4-hydroxy-L-proline
   Trans 4 Hydroxy L proline [extracellular space] <-> Trans 4 Hydroxy L proline [mitochondria]

261. L-alanine/glycine reversible exchange
   L-Alanine [extracellular space] + Glycine [cytosol] <-> L-Alanine [cytosol] + Glycine [extracellular space]
   Genes: SLC7A10 and SLC3A2

262. L-alanine/L-cysteine Na-dependent exchange (Cys-L in)
   L-Alanine [cytosol] + L-Cysteine [extracellular space] + Sodium [extracellular space] -> L-Alanine [extracellular space] + L-Cysteine [cytosol] + Sodium [cytosol]
   Genes: SLC1A4 or SLC1A5

263. L-alanine/L-serine Na-dependent exchange (Ala-L in)
   L-Alanine [extracellular space] + Sodium [extracellular space] + L-Serine [cytosol] -> L-Alanine [cytosol] + Sodium [cytosol] + L-Serine [extracellular space]
   Genes: SLC1A4 or SLC1A5

264. L-alanine/L-glutamine Na-dependent exchange (Gln-L in)
   L-Alanine [cytosol] + L-Glutamine [extracellular space] + Sodium [extracellular space] -> L-Alanine [extracellular space] + L-Glutamine [cytosol] + Sodium [cytosol]
   Genes: SLC1A5

265. L-alanine/L-threonine Na-dependent exchange (Ala-L in)
   L-Alanine [extracellular space] + Sodium [extracellular space] + L-Threonine [cytosol] -> L-Alanine [cytosol] + Sodium [cytosol] + L-Threonine [extracellular space]
   Genes: SLC1A4 or SLC1A5

266. Amino Acid-Polyamine-Organocation (APC) TCDB:2.A.3.8.1
   L-Alanine [extracellular space] + L-Methionine [cytosol] <-> L-Alanine [cytosol] + L-Methionine [extracellular space]
   Genes: SLC7A5

267. Amino Acid-Polyamine-Organocation (APC) TCDB:2.A.3.8.1
   L-Alanine [extracellular space] + L-Tryptophan [cytosol] <-> L-Alanine [cytosol] + L-Tryptophan [extracellular space]
   Genes: SLC7A5

268. Amino Acid-Polyamine-Organocation (APC) TCDB:2.A.3.8.1
   L-Alanine [extracellular space] + L-Phenylalanine [cytosol] <-> L-Alanine [cytosol] + L-Phenylalanine [extracellular space]
   Genes: SLC7A5

269. Amino Acid-Polyamine-Organocation (APC) TCDB:2.A.3.8.1
   L-Alanine [extracellular space] + L-Cysteine [cytosol] <-> L-Alanine [cytosol] + L-Cysteine [extracellular space]
   Genes: SLC7A5

270. Amino Acid-Polyamine-Organocation (APC) TCDB:2.A.3.8.1
   L-Alanine [extracellular space] + L-Leucine [cytosol] <-> L-Alanine [cytosol] + L-Leucine [extracellular space]
   Genes: SLC7A5

271. Amino Acid-Polyamine-Organocation (APC) TCDB:2.A.3.8.1
   L-Alanine [extracellular space] + L-Asparagine [cytosol] <-> L-Alanine [cytosol] + L-Asparagine [extracellular space]
   Genes: SLC7A5

272. Amino Acid-Polyamine-Organocation (APC) TCDB:2.A.3.8.1
   L-Alanine [extracellular space] + L-Valine [cytosol] <-> L-Alanine [cytosol] + L-Valine [extracellular space]
   Genes: SLC7A5

273. Amino Acid-Polyamine-Organocation (APC) TCDB:2.A.3.8.1
   L-Alanine [extracellular space] + L-Isoleucine [cytosol] <-> L-Alanine [cytosol] + L-Isoleucine [extracellular space]
   Genes: SLC7A5

274. Y+LAT2 Utilized transport
   L-Alanine [cytosol] + Sodium [extracellular space] + L-Tryptophan [extracellular space] -> L-Alanine [extracellular space] + Sodium [cytosol] + L-Tryptophan [cytosol]
   Genes: SLC7A6

275. Y+LAT2 Utilized transport
   L-Alanine [extracellular space] + Sodium [extracellular space] + L-Phenylalanine [cytosol] -> L-Alanine [cytosol] + Sodium [cytosol] + L-Phenylalanine [extracellular space]
   Genes: SLC7A6

276. Y+LAT2 Utilized transport
   L-Alanine [cytosol] + Sodium [extracellular space] + L-Phenylalanine [extracellular space] -> L-Alanine [extracellular space] + Sodium [cytosol] + L-Phenylalanine [cytosol]
   Genes: SLC7A6

277. Y+LAT2 Utilized transport
   L-Alanine [extracellular space] + Sodium [extracellular space] + L-Tyrosine [cytosol] -> L-Alanine [cytosol] + Sodium [cytosol] + L-Tyrosine [extracellular space]
   Genes: SLC7A6

278. Y+LAT2 Utilized transport
   L-Alanine [cytosol] + Sodium [extracellular space] + L-Tyrosine [extracellular space] -> L-Alanine [extracellular space] + Sodium [cytosol] + L-Tyrosine [cytosol]
   Genes: SLC7A6

279. Y+LAT2 Utilized transport
   L-Alanine [extracellular space] + Sodium [extracellular space] + L-Proline [cytosol] -> L-Alanine [cytosol] + Sodium [cytosol] + L-Proline [extracellular space]
   Genes: SLC7A6

280. Y+LAT2 Utilized transport
   L-Alanine [cytosol] + Sodium [extracellular space] + L-Proline [extracellular space] -> L-Alanine [extracellular space] + Sodium [cytosol] + L-Proline [cytosol]
   Genes: SLC7A6

281. Y+LAT2 Utilized transport
   L-Alanine [extracellular space] + L-Homoserine [cytosol] + Sodium [extracellular space] -> L-Alanine [cytosol] + L-Homoserine [extracellular space] + Sodium [cytosol]
   Genes: SLC7A6

282. Y+LAT2 Utilized transport
   L-Alanine [cytosol] + Sodium [extracellular space] + L-Valine [extracellular space] -> L-Alanine [extracellular space] + Sodium [cytosol] + L-Valine [cytosol]
   Genes: SLC7A6

283. Y+LAT2 Utilized transport
   L-Alanine [extracellular space] + L-Isoleucine [cytosol] + Sodium [extracellular space] -> L-Alanine [cytosol] + L-Isoleucine [extracellular space] + Sodium [cytosol]
   Genes: SLC7A6

284. Y+LAT2 Utilized transport
   L-Alanine [cytosol] + L-Isoleucine [extracellular space] + Sodium [extracellular space] -> L-Alanine [extracellular space] + L-Isoleucine [cytosol] + Sodium [cytosol]
   Genes: SLC7A6

285. Y+LAT2 Utilized transport
   L-Alanine [extracellular space] + L-Arginine [cytosol] + Sodium [extracellular space] -> L-Alanine [cytosol] + L-Arginine [extracellular space] + Sodium [cytosol]
   Genes: SLC7A6

286. Amino Acid-Polyamine-Organocation (APC) TCDB:2.A.3.8.15
   L-Alanine [cytosol] + L-Histidine [extracellular space] -> L-Alanine [extracellular space] + L-Histidine [cytosol]
   Genes: SLC7A9

287. Y+LAT2 Utilized transport
   L-Alanine [extracellular space] + L-Histidine [cytosol] + Sodium [extracellular space] -> L-Alanine [cytosol] + L-Histidine [extracellular space] + Sodium [cytosol]
   Genes: SLC7A6

288. Hydrolysis of Alanylalanine
   D-Alanyl-D-alanine + H2O <-> 2 L-Alanine  (cytosol)
   Genes: CNDP1 or CNDP2

289. Transport of L-Ornithine into the cell in exchange for L-Alanine by b0,+AT transporter at the apical surfaces of the membranes of small intestine and renal cells.
   L-Alanine [cytosol] + Ornithine [extracellular space] -> L-Alanine [extracellular space] + Ornithine [cytosol]
   Genes: SLC7A9 and SLC3A1

290. Y+LAT2 Utilized transport
   L-Alanine [extracellular space] + L-Citrulline [cytosol] + Sodium [extracellular space] -> L-Alanine [cytosol] + L-Citrulline [extracellular space] + Sodium [cytosol]
   Genes: SLC7A6

291. Transport of Alanine via Pat4
   L-Alanine [extracellular space] <-> L-Alanine [cytosol]
   Genes: SLC36A4

292. L-alanine/glutamine reversible exchange
   L-Alanine [extracellular space] + L-Glutamine [cytosol] <-> L-Alanine [cytosol] + L-Glutamine [extracellular space]
   Genes: SLC3A2 and SLC7A10

293. Alanine transport (Na, H coupled)
   L-Alanine [extracellular space] + H+ [cytosol] + 2 Sodium [extracellular space] <-> L-Alanine [cytosol] + H+ [extracellular space] + 2 Sodium [cytosol]
   Genes: SLC38A5 or SLC38A3

294. L-alanine/L-asparagine Na-dependent exchange (Asn-L in)
   L-Alanine [cytosol] + L-Asparagine [extracellular space] + Sodium [extracellular space] -> L-Alanine [extracellular space] + L-Asparagine [cytosol] + Sodium [cytosol]
   Genes: SLC1A5

295. Transport of Alanine by y+LAT1 or y+LAT2 with co-transporter of h in small intestine and kidney
   L-Alanine [extracellular space] + L-Arginine [cytosol] + H+ [extracellular space] -> L-Alanine [cytosol] + L-Arginine [extracellular space] + H+ [cytosol]
   Genes: (SLC3A2 and SLC7A6) or (SLC7A7 and SLC3A2)

296. Transport of L-Cystine into the cell in exchange for L-Alanine by b0,+AT transporter at the apical surfaces of the membranes of small intestine and renal cells.
   L-Alanine [cytosol] + L Cystine [extracellular space] -> L-Alanine [extracellular space] + L Cystine [cytosol]
   Genes: SLC7A9 and SLC3A1

297. HMR 9605
   L-Alanine [extracellular space] + H+ [cytosol] + Sodium [extracellular space] -> L-Alanine [cytosol] + H+ [extracellular space] + Sodium [cytosol]
   Genes: SLC38A5

298. L alanine reversible transport via proton symport
   L-Alanine [extracellular space] + H+ [extracellular space] <-> L-Alanine [cytosol] + H+ [cytosol]
   Genes: SLC36A2 or SLC36A1

299. L-alanine/L-serine Na-dependent exchange (Ser-L in)
   L-Alanine [cytosol] + Sodium [extracellular space] + L-Serine [extracellular space] -> L-Alanine [extracellular space] + Sodium [cytosol] + L-Serine [cytosol]
   Genes: SLC1A4 or SLC1A5

300. L-alanine/L-asparagine Na-dependent exchange (Ala-L in)
   L-Alanine [extracellular space] + L-Asparagine [cytosol] + Sodium [extracellular space] -> L-Alanine [cytosol] + L-Asparagine [extracellular space] + Sodium [cytosol]
   Genes: SLC1A5

301. L-alanine/L-threonine Na-dependent exchange (Thr-L in)
   L-Alanine [cytosol] + Sodium [extracellular space] + L-Threonine [extracellular space] -> L-Alanine [extracellular space] + Sodium [cytosol] + L-Threonine [cytosol]
   Genes: SLC1A4 or SLC1A5

302. L-alanine/L-cysteine Na-dependent exchange (Ala-L in)
   L-Alanine [extracellular space] + L-Cysteine [cytosol] + Sodium [extracellular space] -> L-Alanine [cytosol] + L-Cysteine [extracellular space] + Sodium [cytosol]
   Genes: SLC1A4 or SLC1A5

303. Amino Acid-Polyamine-Organocation (APC) TCDB:2.A.3.8.1
   L-Alanine [extracellular space] + L-Serine [cytosol] <-> L-Alanine [cytosol] + L-Serine [extracellular space]
   Genes: SLC7A5

304. Amino Acid-Polyamine-Organocation (APC) TCDB:2.A.3.8.1
   L-Alanine [extracellular space] + L-Tyrosine [cytosol] <-> L-Alanine [cytosol] + L-Tyrosine [extracellular space]
   Genes: SLC7A5

305. Amino Acid-Polyamine-Organocation (APC) TCDB:2.A.3.8.1
   L-Alanine [extracellular space] + L-Proline [cytosol] <-> L-Alanine [cytosol] + L-Proline [extracellular space]
   Genes: SLC7A5

306. Amino Acid-Polyamine-Organocation (APC) TCDB:2.A.3.8.1
   L-Alanine [extracellular space] + L-Threonine [cytosol] <-> L-Alanine [cytosol] + L-Threonine [extracellular space]
   Genes: SLC7A5